SalL, SAM-dependent halogenases (MITE MITE0000478; uniprot A4X3Q0, genpept ABP53500.1)

Organism: Salinispora tropica CNB-440
Cluster: salinosporamide A (MIBiG BGC0001041)
Cofactors: SAM
Chlorination of S-adenosyl-L-methionine (SAM) yielding 5-Chloro-5-deoxyadenosine (5′-ClDA) in the salinosporamide A pathway. Fluorination is not possible. In this case, SAM is both a cofactor and carrier molecule.

Reaction 1: halogenation. Single chlorination of SAM yielding  5′-ClDA and L-Methionin through SN2 nucleophilic substitution
  C[S+](CC[C@H](N)C(=O)[O-])C[C@H]1O[C@@H](n2cnc3c(N)ncnc32)[C@H](O)[C@@H]1O => Nc1ncnc2c1ncn2[C@@H]1O[C@H](CCl)[C@@H](O)[C@H]1O (Chlorination of SAM yielding  5′-ClDA) [intermediate]
  reaction SMARTS: [#6]-[#16;+](-[#6:10]/[#6@:11]1-[#8:15]-[#6@@:14](/[#7:16]2:[#6:24]3:[#6:19](:[#6:20](-[#7:25]):[#7:21]:[#6:22]:[#7:23]:3):[#7:18]:[#6:17]:2)-[#6@:13](\[#8:26])-[#6@@:12]-1\[#8:27])-[#6]-[#6]-[#6@](\[#7])-[#6](-[#8;-])=[#8]>>[#6:10](-[Cl])/[#6@:11]1-[#8:15]-[#6@@:14](/[#7:16]2:[#6:24]3:[#6:19](:[#6:20](-[#7:25]):[#7:21]:[#6:22]:[#7:23]:3):[#7:18]:[#6:17]:2)-[#6@:13](\[#8:26])-[#6@@:12]-1\[#8:27]
  Rhea 28110, EC 2.5.1.94
  evidence: Heterologous expression, In vitro assay, Site-directed mutagenesis; doi:10.1021/acs.jcim.9b01079, doi:10.1038/nchembio.2007.56
Reaction 2: halogenation. Single bromination of SAM yielding  5′-BrDA and L-Methionin through SN2 nucleophilic substitution
  C[S+](CC[C@H](N)C(=O)[O-])C[C@H]1O[C@@H](n2cnc3c(N)ncnc32)[C@H](O)[C@@H]1O => Nc1ncnc2c1ncn2[C@@H]1O[C@H](CBr)[C@@H](O)[C@H]1O (Bromination of SAM yielding  5′-BrDA) [intermediate]
  reaction SMARTS: [#6]-[#16;+](-[#6:10]/[#6@:11]1-[#8:15]-[#6@@:14](/[#7:16]2:[#6:24]3:[#6:19](:[#6:20](-[#7:25]):[#7:21]:[#6:22]:[#7:23]:3):[#7:18]:[#6:17]:2)-[#6@:13](\[#8:26])-[#6@@:12]-1\[#8:27])-[#6]-[#6]-[#6@](\[#7])-[#6](-[#8;-])=[#8]>>[#6:10](-Br)/[#6@:11]1-[#8:15]-[#6@@:14](/[#7:16]2:[#6:24]3:[#6:19](:[#6:20](-[#7:25]):[#7:21]:[#6:22]:[#7:23]:3):[#7:18]:[#6:17]:2)-[#6@:13](\[#8:26])-[#6@@:12]-1\[#8:27]
  evidence: Heterologous expression, In vitro assay, Site-directed mutagenesis; doi:10.1021/acs.jcim.9b01079, doi:10.1038/nchembio.2007.56
Reaction 3: halogenation. Single iodization of SAM yielding  5′-IDA and L-Methionin through SN2 nucleophilic substitution
  C[S+](CC[C@H](N)C(=O)[O-])C[C@H]1O[C@@H](n2cnc3c(N)ncnc32)[C@H](O)[C@@H]1O => Nc1ncnc2c1ncn2[C@@H]1O[C@H](CI)[C@@H](O)[C@H]1O (Iodination of SAM yielding  5′-IDA)
  reaction SMARTS: [#6]-[#16;+](-[#6:10]/[#6@:11]1-[#8:15]-[#6@@:14](/[#7:16]2:[#6:24]3:[#6:19](:[#6:20](-[#7:25]):[#7:21]:[#6:22]:[#7:23]:3):[#7:18]:[#6:17]:2)-[#6@:13](\[#8:26])-[#6@@:12]-1\[#8:27])-[#6]-[#6]-[#6@](\[#7])-[#6](-[#8;-])=[#8]>>[#6:10](-I)/[#6@:11]1-[#8:15]-[#6@@:14](/[#7:16]2:[#6:24]3:[#6:19](:[#6:20](-[#7:25]):[#7:21]:[#6:22]:[#7:23]:3):[#7:18]:[#6:17]:2)-[#6@:13](\[#8:26])-[#6@@:12]-1\[#8:27]
  evidence: Heterologous expression, In vitro assay, Site-directed mutagenesis; doi:10.1021/acs.jcim.9b01079, doi:10.1038/nchembio.2007.56

References: doi:10.1021/acs.jcim.9b01079, doi:10.1038/nchembio.2007.56